An enzyme class
Reactions measured:
- ATP + H2O <-> ADP + Phosphate

EC 5.6.1.7, chaperonin ATPase (SABIO-RK enzyme)
Other names: ATP phosphohydrolase (polypeptide-unfolding); chaperonin